Relations of Homo sapiens ZNF843 in Comparative Toxicogenomics Database, through Pathway Commons

ZNF843 is affected by Resveratrol [PMID 23557933]; acrylamide [PMID 32763439]; aristolochic acid A [PMID 33212167]; benzo[a]pyrene [PMID 35870112]; iron dichloride [PMID 35984750]; lead(0) [PMID 28903495]; sodium arsenite [PMID 29301061]; sunitinib [PMID 31533062]; valproic acid [PMID 29154799].